Inositol phosphate metabolism in Pseudomonas putida
Subsystem of Nogales2020 - Genome-scale metabolic network of Pseudomonas putida (iJN1462) (BioModels BIOMD0000001093), a genome-scale metabolic model of Pseudomonas putida. It holds 3 reactions and 3 genes.
The model assigns no subsystems; reactions are grouped by the KEGG pathway of their KEGG reaction, so a group may be only a fragment of its pathway.

reaction | equation | compartment | EC | gene rule | PMID
MI1PP: Myo-inositol 1-phosphatase | H2O + 1D-myo-Inositol 1-phosphate → Myo-Inositol + Phosphate | cytosol | 3.1.3.25 | suhB [PP_0838] | -
MMSAD3: Methylmalonate-semialdehyde dehydrogenase (malonic semialdehyde) | CoA + Malonate semialdehyde + NAD+ → Acetyl-CoA + CO2 + NADH | cytosol | 1.2.1.18, 1.2.1.27 | mmsA-I [PP_0597] | -
TPI: Triose-phosphate isomerase | Dihydroxyacetone phosphate ⇌ Glyceraldehyde 3-phosphate | cytosol | 5.3.1.1 | tpiA [PP_4715] | -